NIT2 (SGD:S000003662)
Organism: Saccharomyces cerevisiae S288C
Type: Gene Ontology causal activity model

Annotated activities:
- NIT2 has deaminated glutathione amidase activity [direct assay: PMID 28373563]
- NIT2 acts in metabolite repair [mutant phenotype: PMID 28373563]
- NIT2 acts in catabolic process (input N-(4-oxoglutaryl)-L-cysteinylglycine) [direct assay: PMID 28373563]
Other statements:
- NIT2 has no recorded location [no data found: GO_REF:0000015]